a 5,6-dihydrouridine in mRNA + NAD(+) = a uridine in mRNA + NADH + H(+)
Rhea reaction RHEA:69851

Left side:
- a 5,6-dihydrouridine in mRNA: GENERIC:17789; reactive part 5,6-dihydrouridine 5'-phosphate residue (CHEBI:74443)
- NAD(+) [NAD(1−)]: CHEBI:57540; formula C21H26N7O14P2, charge -1; SMILES NC(=O)c1ccc[n+]([C@@H]2O[C@H](COP(=O)([O-])OP(=O)([O-])OC[C@H]3O[C@@H](n4cnc5c(N)ncnc54)[C@H](O)[C@@H]3O)[C@@H](O)[C@H]2O)c1
Right side:
- a uridine in mRNA: GENERIC:14658; reactive part UMP residue (CHEBI:65315)
- NADH [NADH(2−)]: CHEBI:57945; formula C21H27N7O14P2, charge -2; SMILES NC(=O)C1=CN([C@@H]2O[C@H](COP(=O)([O-])OP(=O)([O-])OC[C@H]3O[C@@H](n4cnc5c(N)ncnc54)[C@H](O)[C@@H]3O)[C@@H](O)[C@H]2O)C=CC1
- H(+) [hydron]: CHEBI:15378; formula H, charge 1; SMILES [H+]
Reaction SMILES (left to right): *O[C@H]1[C@@H](O)[C@H](N2CCC(=O)NC2=O)O[C@@H]1COP(*)(=O)[O-].NC(=O)C1=CC=C[N+]([C@@H]2O[C@H](COP(=O)([O-])OP(=O)([O-])OC[C@H]3O[C@@H](N4C=NC5=C4N=CN=C5N)[C@H](O)[C@@H]3O)[C@@H](O)[C@H]2O)=C1>>*O[C@H]1[C@@H](O)[C@H](N2C=CC(=O)NC2=O)O[C@@H]1COP(*)(=O)[O-].NC(=O)C1=CN([C@@H]2O[C@H](COP(=O)([O-])OP(=O)([O-])OC[C@H]3O[C@@H](N4C=NC5=C4N=CN=C5N)[C@H](O)[C@@H]3O)[C@@H](O)[C@H]2O)C=CC1.[H+]
Status: approved, chemically balanced.
Gene Ontology function: GO:0106414 mRNA dihydrouridine synthase activity
Specific form of: a 5,6-dihydrouridine in RNA + NAD(+) = a uridine in RNA + NADH + H(+) (RHEA:69843)

Enzymes curated in Swiss-Prot (49 proteins, 43 organisms):
- Escherichia coli (strain K12): rdsA, Ribosomal RNA dihydrouridine synthase (P37631; physiological direction right-to-left; experimental; PMID:39078675)
- Schizosaccharomyces pombe (strain 972 / ATCC 24843) (Fission yeast): dus4, tRNA-dihydrouridine(20a/20b) synthase [NAD(P)+] (O74553; physiological direction right-to-left; experimental; PMID:34798057); dus2, tRNA-dihydrouridine(20) synthase [NAD(P)+] (O74731; physiological direction right-to-left; experimental; PMID:34798057); dus1, tRNA-dihydrouridine(16/17) synthase [NAD(P)(+)] (Q9HGN6; physiological direction right-to-left; experimental; PMID:34798057); dus3, tRNA-dihydrouridine(47) synthase [NAD(P)(+)] (Q9UTH9; physiological direction right-to-left; experimental; PMID:34798057)
- Arabidopsis thaliana (Mouse-ear cress): At4g38890, tRNA-dihydrouridine(47) synthase [NAD(P)(+)]-like (Q9T0J6; physiological direction right-to-left; by similarity)
- Aspergillus clavatus (strain ATCC 1007 / CBS 513.65 / DSM 816 / NCTC 3887 / NRRL 1 / QM 1276 / 107): dus3, tRNA-dihydrouridine(47) synthase [NAD(P)(+)] (A1CNY3; physiological direction right-to-left; by similarity)
- Aspergillus fischeri (strain ATCC 1020 / DSM 3700 / CBS 544.65 / FGSC A1164 / JCM 1740 / NRRL 181 / WB 181) (Neosartorya fischeri): dus3, tRNA-dihydrouridine(47) synthase [NAD(P)(+)] (A1D1U0; physiological direction right-to-left; by similarity)
- Aspergillus fumigatus (strain ATCC MYA-4609 / CBS 101355 / FGSC A1100 / Af293) (Neosartorya fumigata): dus3, tRNA-dihydrouridine(47) synthase [NAD(P)(+)] (Q4WRX4; physiological direction right-to-left; by similarity)
- Aspergillus nidulans (strain FGSC A4 / ATCC 38163 / CBS 112.46 / NRRL 194 / M139) (Emericella nidulans): dus3, tRNA-dihydrouridine(47) synthase [NAD(P)(+)] (Q5BF62; physiological direction right-to-left; by similarity)
- Aspergillus niger (strain ATCC MYA-4892 / CBS 513.88 / FGSC A1513): dus3, tRNA-dihydrouridine(47) synthase [NAD(P)(+)] (A2QAU6; physiological direction right-to-left; by similarity)
- Aspergillus oryzae (strain ATCC 42149 / RIB 40) (Yellow koji mold): dus3, tRNA-dihydrouridine(47) synthase [NAD(P)(+)] (Q2UL89; physiological direction right-to-left; by similarity)
- Aspergillus terreus (strain NIH 2624 / FGSC A1156): dus3, tRNA-dihydrouridine(47) synthase [NAD(P)(+)] (Q0CZL3; physiological direction right-to-left; by similarity)
- Botrytis cinerea (strain B05.10) (Noble rot fungus) (Botryotinia fuckeliana): dus3, tRNA-dihydrouridine(47) synthase [NAD(P)(+)] (A6RMI1; physiological direction right-to-left; by similarity)
- Candida albicans (strain SC5314 / ATCC MYA-2876) (Yeast): DUS3, tRNA-dihydrouridine(47) synthase [NAD(P)(+)] (Q5ALL3; physiological direction right-to-left; by similarity)
- Candida glabrata (strain ATCC 2001 / BCRC 20586 / JCM 3761 / NBRC 0622 / NRRL Y-65 / CBS 138) (Yeast) (Nakaseomyces glabratus): DUS3, tRNA-dihydrouridine(47) synthase [NAD(P)(+)] (Q6FJ14; physiological direction right-to-left; by similarity)
- Chaetomium globosum (strain ATCC 6205 / CBS 148.51 / DSM 1962 / NBRC 6347 / NRRL 1970) (Soil fungus): DUS3, tRNA-dihydrouridine(47) synthase [NAD(P)(+)] (Q2HDP2; physiological direction right-to-left; by similarity)
- Coccidioides immitis (strain RS) (Valley fever fungus): DUS3, tRNA-dihydrouridine(47) synthase [NAD(P)(+)] (Q1E2F4; physiological direction right-to-left; by similarity)
- Coprinopsis cinerea (strain Okayama-7 / 130 / ATCC MYA-4618 / FGSC 9003) (Inky cap fungus) (Hormographiella aspergillata): DUS3, tRNA-dihydrouridine(47) synthase [NAD(P)(+)] (A8NZY7; physiological direction right-to-left; by similarity)
- Cryptococcus deneoformans (strain B-3501A) (Cryptococcus neoformans var. neoformans serotype D): DUS3, tRNA-dihydrouridine(47) synthase [NAD(P)(+)] (P0CN29; physiological direction right-to-left; by similarity)
- Cryptococcus deneoformans (strain JEC21 / ATCC MYA-565) (Cryptococcus neoformans var. neoformans serotype D): DUS3, tRNA-dihydrouridine(47) synthase [NAD(P)(+)] (P0CN28; physiological direction right-to-left; by similarity)
- Debaryomyces hansenii (strain ATCC 36239 / CBS 767 / BCRC 21394 / JCM 1990 / NBRC 0083 / IGC 2968) (Yeast) (Torulaspora hansenii): DUS3, tRNA-dihydrouridine(47) synthase [NAD(P)(+)] (Q6BS64; physiological direction right-to-left; by similarity)
- Dictyostelium discoideum (Social amoeba): dus3l, tRNA-dihydrouridine(47) synthase [NAD(P)(+)]-like (Q54CU9; physiological direction right-to-left; by similarity)
- Eremothecium gossypii (strain ATCC 10895 / CBS 109.51 / FGSC 9923 / NRRL Y-1056) (Yeast) (Ashbya gossypii): DUS3, tRNA-dihydrouridine(47) synthase [NAD(P)(+)] (Q757E3; physiological direction right-to-left; by similarity)
- Haemophilus influenzae (strain ATCC 51907 / DSM 11121 / KW20 / Rd): rdsA, Ribosomal RNA dihydrouridine synthase (P44941; physiological direction right-to-left; by similarity)
- Histoplasma mississippiense (Darling's disease fungus): DUS3, tRNA-dihydrouridine(47) synthase [NAD(P)(+)] (A6QYC6; physiological direction right-to-left; by similarity)
- Homo sapiens (Human): DUS3L, tRNA-dihydrouridine(47) synthase [NAD(P)(+)]-like (Q96G46; physiological direction right-to-left; by similarity)
- Kluyveromyces lactis (strain ATCC 8585 / CBS 2359 / DSM 70799 / NBRC 1267 / NRRL Y-1140 / WM37) (Yeast) (Candida sphaerica): DUS3, tRNA-dihydrouridine(47) synthase [NAD(P)(+)] (Q6CWM0; physiological direction right-to-left; by similarity)
- Lodderomyces elongisporus (strain ATCC 11503 / CBS 2605 / JCM 1781 / NBRC 1676 / NRRL YB-4239) (Yeast) (Saccharomyces elongisporus): DUS3, tRNA-dihydrouridine(47) synthase [NAD(P)(+)] (A5DTS1; physiological direction right-to-left; by similarity)
- Malassezia globosa (strain ATCC MYA-4612 / CBS 7966) (Dandruff-associated fungus): DUS3, tRNA-dihydrouridine(47) synthase [NAD(P)(+)] (A8PTG4; physiological direction right-to-left; by similarity)
- Meyerozyma guilliermondii (strain ATCC 6260 / CBS 566 / DSM 6381 / JCM 1539 / NBRC 10279 / NRRL Y-324) (Yeast) (Candida guilliermondii): DUS3, tRNA-dihydrouridine(47) synthase [NAD(P)(+)] (A5DBS1; physiological direction right-to-left; by similarity)
- Mus musculus (Mouse): Dus3l, tRNA-dihydrouridine(47) synthase [NAD(P)(+)]-like (Q91XI1; physiological direction right-to-left; by similarity)
- Mycosarcoma maydis (Corn smut fungus) (Ustilago maydis): DUS3, tRNA-dihydrouridine(47) synthase [NAD(P)(+)] (Q4P1U2; physiological direction right-to-left; by similarity)
- Neurospora crassa (strain ATCC 24698 / 74-OR23-1A / CBS 708.71 / DSM 1257 / FGSC 987): dus-3, tRNA-dihydrouridine(47) synthase [NAD(P)(+)] (Q7SG01; physiological direction right-to-left; by similarity)
- Oryza sativa subsp. japonica (Rice): Os04g0117600, tRNA-dihydrouridine(47) synthase [NAD(P)(+)]-like (Q7XT07; physiological direction right-to-left; by similarity)
- Parastagonospora nodorum (strain SN15 / ATCC MYA-4574 / FGSC 10173) (Glume blotch fungus) (Phaeosphaeria nodorum): DUS3, tRNA-dihydrouridine(47) synthase [NAD(P)(+)] (Q0U9D6; physiological direction right-to-left; by similarity)
- Pyricularia oryzae (strain 70-15 / ATCC MYA-4617 / FGSC 8958) (Rice blast fungus) (Magnaporthe oryzae): DUS3, tRNA-dihydrouridine(47) synthase [NAD(P)(+)] (A4RLF4; physiological direction right-to-left; by similarity)
- Rattus norvegicus (Rat): Dus3l, tRNA-dihydrouridine(47) synthase [NAD(P)(+)]-like (Q3KRC5; physiological direction right-to-left; by similarity)
- Saccharomyces cerevisiae (strain ATCC 204508 / S288c) (Baker's yeast): SMM1, tRNA-dihydrouridine(20) synthase [NAD(P)+] (P53720; physiological direction right-to-left; by similarity); DUS1, tRNA-dihydrouridine(16/17) synthase [NAD(P)(+)] (P53759; physiological direction right-to-left; by similarity); DUS3, tRNA-dihydrouridine(47) synthase [NAD(P)(+)] (Q06053; physiological direction right-to-left; by similarity); DUS4, tRNA-dihydrouridine(20a/20b) synthase [NAD(P)+] (Q06063; physiological direction right-to-left; by similarity)
- Saccharomyces cerevisiae (strain YJM789) (Baker's yeast): DUS3, tRNA-dihydrouridine(47) synthase [NAD(P)(+)] (A7A1S5; physiological direction right-to-left; by similarity)
- Scheffersomyces stipitis (strain ATCC 58785 / CBS 6054 / NBRC 10063 / NRRL Y-11545) (Yeast) (Pichia stipitis): DUS3, tRNA-dihydrouridine(47) synthase [NAD(P)(+)] (A3LUK5; physiological direction right-to-left; by similarity)
- Sclerotinia sclerotiorum (strain ATCC 18683 / 1980 / Ss-1) (White mold) (Whetzelinia sclerotiorum): dus3, tRNA-dihydrouridine(47) synthase [NAD(P)(+)] (A7EKL8; physiological direction right-to-left; by similarity)
- Vanderwaltozyma polyspora (strain ATCC 22028 / DSM 70294 / BCRC 21397 / CBS 2163 / NBRC 10782 / NRRL Y-8283 / UCD 57-17) (Kluyveromyces polysporus): DUS3, tRNA-dihydrouridine(47) synthase [NAD(P)(+)] (A7TQ73; physiological direction right-to-left; by similarity)
- Xenopus laevis (African clawed frog): dus3l, tRNA-dihydrouridine(47) synthase [NAD(P)(+)]-like (Q7ZWS1; physiological direction right-to-left; by similarity)
- Xenopus tropicalis (Western clawed frog) (Silurana tropicalis): dus3l, tRNA-dihydrouridine(47) synthase [NAD(P)(+)]-like (Q28BT8; physiological direction right-to-left; by similarity)
- Yarrowia lipolytica (strain CLIB 122 / E 150) (Yeast) (Candida lipolytica): DUS3, tRNA-dihydrouridine(47) synthase [NAD(P)(+)] (Q6C4K3; physiological direction right-to-left; by similarity)

Literature: PMID:34556860, PMID:34798057
